Organism: Shigella boydii serotype 4 (strain Sb227)

Sub-pathway: CMP-3-deoxy-D-manno-octulosonate from 3-deoxy-D-manno-octulosonate and CTP
Step 1 of 1: 3-deoxy-manno-octulosonate cytidylyltransferase, gene kdsB (SBO_2206), UniProt Q31YT2, EC 2.7.7.38
  3-deoxy-alpha-D-manno-oct-2-ulosonate + CTP = CMP-3-deoxy-beta-D-manno-octulosonate + diphosphate [RHEA:23448]
  Location: Cytoplasm
  Evidence for the pathway: by sequence model

Pathway: CMP-3-deoxy-D-manno-octulosonate biosynthesis (nucleotide-sugar biosynthesis) in Shigella boydii serotype 4 (strain Sb227).
